# Pancreatic cancer
KEGG reference pathway map05212
Class: Human Diseases > Cancer: specific types

Infiltrating ductal adenocarcinoma is the most common malignancy of the pancreas. When most investigators use the term 'pancreatic cancer' they are referring to pancreatic ductal adenocarcinoma (PDA). Normal duct epithelium progresses to infiltrating cancer through a series of histologically defined precursors (PanINs). The overexpression of HER-2/neu and activating point mutations in the K-ras gene occur early, inactivation of the p16 gene at an intermediate stage, and the inactivation of p53, SMAD4, and BRCA2 occur relatively late. Activated K-ras engages multiple effector pathways. Although EGF receptors are conventionally regarded as upstream activators of RAS proteins, they can also act as RAS signal transducers via RAS-induced autocrine activation of the EGFR family ligands. Moreover, PDA shows extensive genomic instability and aneuploidy. Telomere attrition and mutations in p53 and BRCA2 are likely to contribute to these phenotypes. Inactivation of the SMAD4 tumour suppressor gene leads to loss of the inhibitory influence of the transforming growth factor-beta signalling pathway.

## Interactions and regulation
* KRAS activates PIK3CA_B_D/PIK3R1_2_3, BRAF/RAF1/ARAF and RALGDS.
* BRAF/RAF1/ARAF activates MAP2K1 by phosphorylation.
* MAP2K1 activates ERK and JNK by phosphorylation.
* RALGDS activates RALA/RALB.
* RALA/RALB activates RALBP1 and PLD1_2.
* PLD1_2 activates Phosphatidate.
* RALBP1 inhibits RAC1 group (RAC1, CDC42, RAC2, RAC3).
* Phosphatidylinositol-3,4,5-trisphosphate activates PIK3CA_B_D/PIK3R1_2_3, ARHGEF6 and AKT.
* ARHGEF6 activates RAC1/RAC2/RAC3.
* RAC1/RAC2/RAC3 activates NFKB1/RELA.
* AKT activates IKBKA/IKBKB/IKBKG by phosphorylation.
* AKT inhibits BAD and CASP9 by phosphorylation.
* BAD inhibits BCL2L1.
* IKBKA/IKBKB/IKBKG activates NFKB1/RELA.
* TGFA activates EGFR.
* EGFR binds ERBB2.
* EGF activates EGFR.
* The complex of ERBB2 + EGFR activates JAK1.
* The complex of ERBB2 + EGFR acts indirectly on PIK3CA_B_D/PIK3R1_2_3.
* PIK3CA_B_D/PIK3R1_2_3 activates Phosphatidylinositol-3,4,5-trisphosphate.
* AKT activates BCL2L1.
* AKT acts indirectly on NFKB1/RELA.
* AKT activates MTOR by phosphorylation.
* MTOR activates RPS6KB.
* NFKB1/RELA induces expression of VEGFA.
* JAK1 activates STAT3 and STAT1 by phosphorylation.
* STAT1 induces expression of VEGFA.
* STAT3 induces expression of VEGFA.
* CDKN2A dissociates from CDK4/CDK6 (missing interaction).
* CDK4/CDK6 binds CCND1.
* TP53 has lost its interaction with CDKN1A, GADD45, BAX, BAK, DDB2 and POLK.
* The complex of CDK4/CDK6 + CCND1 phosphorylates RB1.
* RB1 dissociates from transcription factor E2F1/transcription factor E2F2/transcription factor E2F3.
* TGFB1/TGFB2/TGFB3 activates the complex of TGFBR1 + TGFBR2.
* The complex of TGFBR1 + TGFBR2 activates SMAD2/SMAD3 by phosphorylation.
* SMAD2/SMAD3 binds SMAD4.
* TGFBR1 binds TGFBR2.
* BRCA2 binds RAD51.

## Orthologs on the map
* phosphatidylinositol-4,5-bisphosphate 3-kinase catalytic subunit alpha/beta/delta (PIK3CA_B_D, K00922) [EC 2.7.1.153]: human PIK3CA, PIK3CB, PIK3CD, PIK3CG
* phospholipase D1/2 (PLD1_2, K01115) [EC 3.1.4.4]: human PLD1, PLD2; budding yeast SPO14
* cyclin-dependent kinase 4 (CDK4, K02089) [EC 2.7.11.22]: human CDK4
* cyclin-dependent kinase 6 (CDK6, K02091) [EC 2.7.11.22]: human CDK6
* Bcl-2-antagonist of cell death (BAD, K02158): human BAD
* apoptosis regulator BAX (BAX, K02159): human BAX
* nuclear factor NF-kappa-B p105 subunit (NFKB1, K02580): human NFKB1
* phosphoinositide-3-kinase regulatory subunit alpha/beta/delta (PIK3R1_2_3, K02649): human P3R3URF-PIK3R3, PIK3R5, PIK3R1, PIK3R2, PIK3R3
* DNA polymerase kappa (POLK, K03511) [EC 2.7.7.7]: human POLK
* epidermal growth factor (EGF, K04357): human EGF
* epidermal growth factor receptor (EGFR, ERBB1, K04361) [EC 2.7.10.1]: human EGFR
* B-Raf proto-oncogene serine/threonine-protein kinase (BRAF, K04365) [EC 2.7.11.1]: human BRAF
* RAF proto-oncogene serine/threonine-protein kinase (RAF1, K04366) [EC 2.7.11.1]: human RAF1
* mitogen-activated protein kinase kinase 1 (MAP2K1, MEK1, K04368) [EC 2.7.12.2]: human MAP2K1
* mitogen-activated protein kinase 1/3 (ERK, MAPK1_3, K04371) [EC 2.7.11.24]: human MAPK1, MAPK3; budding yeast FUS3, KSS1
* TGF-beta receptor type-2 (TGFBR2, K04388) [EC 2.7.11.30]: human TGFBR2
* Ras-related C3 botulinum toxin substrate 1 (RAC1, K04392): human RAC1
* cell division control protein 42 (CDC42, K04393): human CDC42; budding yeast CDC42
* caspase 9 (CASP9, K04399) [EC 3.4.22.62]: human CASP9
* growth arrest and DNA-damage-inducible protein (GADD45, K04402): human GADD45G, GADD45A, GADD45B
* mitogen-activated protein kinase 8/9/10 (c-Jun N-terminal kinase) (JNK, K04440) [EC 2.7.11.24]: human MAPK8, MAPK9, MAPK10
* tumor protein p53 (TP53, P53, K04451): human TP53
* RAC serine/threonine-protein kinase (AKT, K04456) [EC 2.7.11.1]: human AKT3, AKT1, AKT2
* inhibitor of nuclear factor kappa-B kinase subunit alpha (IKBKA, IKKA, K04467) [EC 2.7.11.10]: human CHUK
* DNA repair protein RAD51 (RAD51, K04482): human RAD51; budding yeast RAD51
* mothers against decapentaplegic homolog 2 (SMAD2, K04500): human SMAD2, SMAD3
* mothers against decapentaplegic homolog 4 (SMAD4, K04501): human SMAD4
* G1/S-specific cyclin-D1 (CCND1, K04503): human CCND1
* Bcl-2-like 1 (apoptosis regulator Bcl-X) (BCL2L1, bcl-xL, K04570): human BCL2L1
* TGF-beta receptor type-1 (TGFBR1, ALK5, K04674) [EC 2.7.11.30]: human TGFBR1
* ribosomal protein S6 kinase beta (RPS6KB, K04688) [EC 2.7.11.1]: human RPS6KB1, RPS6KB2
* signal transducer and activator of transcription 3 (STAT3, K04692): human STAT3
* transcription factor p65 (RELA, K04735): human RELA
* receptor tyrosine-protein kinase erbB-2 (ERBB2, HER2, K05083) [EC 2.7.10.1]: human ERBB2
* vascular endothelial growth factor A (VEGFA, K05448): human VEGFA
* Rho guanine nucleotide exchange factor 6 (ARHGEF6, PIXA, K05729): human ARHGEF6
* retinoblastoma-associated protein (RB1, K06618): human RB1
* transcription factor E2F3 (K06620): human E2F1, E2F3
* cyclin-dependent kinase inhibitor 2A (CDKN2A, P16, K06621): human CDKN2A
* cyclin-dependent kinase inhibitor 1A (CDKN1A, P21, K06625): human CDKN1A
* serine/threonine-protein kinase mTOR (MTOR, FRAP, K07203) [EC 2.7.11.1]: human MTOR; budding yeast TOR1, TOR2
* inhibitor of nuclear factor kappa-B kinase subunit beta (IKBKB, IKKB, K07209) [EC 2.7.11.10]: human IKBKB
* inhibitor of nuclear factor kappa-B kinase subunit gamma (IKBKG, IKKG, K07210): human IKBKG
* GTPase KRas (KRAS, KRAS2, K07827): human KRAS; budding yeast RAS2, RAS1
* Ras-related protein Ral-A (RALA, K07834): human RALA
* Ras-related protein Ral-B (RALB, K07835): human RALB
* Ras-related C3 botulinum toxin substrate 2 (RAC2, K07860): human RAC2
* Ras-related C3 botulinum toxin substrate 3 (RAC3, K07861): human RAC3
* ral guanine nucleotide dissociation stimulator (RALGDS, K08732): human RALGDS
* RalA-binding protein 1 (RALBP1, K08773): human RALBP1
* transforming growth factor, alpha (TGFA, K08774): human TGFA
* breast cancer 2 susceptibility protein (BRCA2, FANCD1, K08775): human BRCA2
* A-Raf proto-oncogene serine/threonine-protein kinase (ARAF, ARAF1, K08845) [EC 2.7.11.1]: human ARAF
* transcription factor E2F2 (K09389): human E2F2
* DNA damage-binding protein 2 (DDB2, K10140): human DDB2
* Janus kinase 1 (JAK1, K11217) [EC 2.7.10.2]: human JAK1
* signal transducer and activator of transcription 1 (STAT1, K11220): human STAT1
* transforming growth factor beta-1 (TGFB1, K13375): human TGFB1
* transforming growth factor beta-2 (TGFB2, K13376): human TGFB2
* transforming growth factor beta-3 (TGFB3, K13377): human TGFB3
* Bcl-2 homologous antagonist/killer (BAK, BAK1, K14021): human BAK1
* transcription factor E2F1 (K17454): human E2F1
* mothers against decapentaplegic homolog 3 (SMAD3, K23605): human SMAD3

## Compounds
* Phosphatidate (C00416)
* Phosphatidylinositol-3,4,5-trisphosphate (C05981)

## Network elements (human)
* Mutation-activated KRAS/NRAS to ERK signaling pathway (N00012)
* Mutation-activated KRAS/NRAS to PI3K signaling pathway (N00032)
* ERBB2-overexpression to PI3K signaling pathway (N00034)
* Mutation-inactivated p16(INK4a) to p16-cell cycle G1/S (N00070)
* Deleted p16(INK4a) to p16-cell cycle G1/S (N00071)
* ERBB2-overexpression to EGF-Jak-STAT signaling pathway (N00095)
* Mutation-activated KRAS to RalGDS signaling pathway (N00104)
* Mutation-inactivated TP53 to transcription (N00115)

## Diseases
* Pancreatic cancer (H00019)

## Related pathways
* MAPK signaling pathway (map04010)
* ErbB signaling pathway (map04012)
* Cell cycle (map04110)
* p53 signaling pathway (map04115)
* PI3K-Akt signaling pathway (map04151)
* Apoptosis (map04210)
* TGF-beta signaling pathway (map04350)
* VEGF signaling pathway (map04370)
* JAK-STAT signaling pathway (map04630)

## References
* Von Hoff D et al. Pancreatic cancer Jones and Bartlett publishers (2005)
* Niitsu Y and Yokota J (ed). [Oncogenes and Tumor Suppressor Genes for Medical Oncologist] (In Japanese) Nankodo (1999)
* Bardeesy N and DePinho RA. Pancreatic cancer biology and genetics. Nat Rev Cancer 2:897-909 (2002) doi:10.1038/nrc949
* Bardeesy N et al. The genetics of pancreatic adenocarcinoma: a roadmap for a mouse model. Semin Cancer Biol 11:201-18 (2001) doi:10.1006/scbi.2000.0371
* Cowgill SM and Muscarella P. The genetics of pancreatic cancer. Am J Surg 186:279-86 (2003) doi:10.1016/S0002-9610(03)00226-5
* Hezel AF et al. Genetics and biology of pancreatic ductal adenocarcinoma. Genes Dev 20:1218-49 (2006) doi:10.1101/gad.1415606
* Shields JM et al. Understanding Ras: 'it ain't over 'til it's over'. Trends Cell Biol 10:147-54 (2000) doi:10.1016/S0962-8924(00)01740-2
* Holbro T et al. The ErbB receptors and their role in cancer progression. Exp Cell Res 284:99-110 (2003) doi:10.1016/S0014-4827(02)00099-X
* Marmor MD et al. Signal transduction and oncogenesis by ErbB/HER receptors. Int J Radiat Oncol Biol Phys 58:903-13 (2004) doi:10.1016/j.ijrobp.2003.06.002
* DeArmond D et al. Autocrine-mediated ErbB-2 kinase activation of STAT3 is required for growth factor independence of pancreatic cancer cell lines. Oncogene 22:7781-95 (2003) doi:10.1038/sj.onc.1206966
* Wei D et al. Stat3 activation regulates the expression of vascular endothelial growth factor and human pancreatic cancer angiogenesis and metastasis. Oncogene 22:319-29 (2003) doi:10.1038/sj.onc.1206122
* Toyonaga T et al. Blockade of constitutively activated Janus kinase/signal transducer and activator of transcription-3 pathway inhibits growth of human pancreatic cancer. Cancer Lett 201:107-16 (2003) doi:10.1016/S0304-3835(03)00482-8
* Schmid RM. Genetic basis of pancreatic cancer. Best Pract Res Clin Gastroenterol 16:421-33 (2002) doi:10.1053/bega.2002.0316
* Elliott RL and Blobe GC. Role of transforming growth factor Beta in human cancer. J Clin Oncol 23:2078-93 (2005) doi:10.1200/JCO.2005.02.047
* Rudkin TM and Foulkes WD. BRCA2: breaks, mistakes and failed separations. Trends Mol Med 11:145-8 (2005) doi:10.1016/j.molmed.2005.02.003
* Venkitaraman AR. Functions of BRCA1 and BRCA2 in the biological response to DNA damage. J Cell Sci 114:3591-8 (2001)
* Chang Z et al. Deciphering the mechanisms of tumorigenesis in human pancreatic ductal epithelial cells. Clin Cancer Res 19:549-59 (2013) doi:10.1158/1078-0432.CCR-12-0032
* PubMed ids linked to this entry: 10740269, 11407945, 11707511, 12079267, 12459728, 12545153, 12648469, 12946833, 14580692, 14586404, 14967450, 15774796, 15823750, 16702400, 23340292
